One subsystem of Taffi2014 - Extension of metabolic reconstruction of Pseudomonas putida KT2440 with aerobic pathway of PCBs degradation (BioModels MODEL1407250000), a genome-scale metabolic model of Pseudomonas putida: 34 reactions and 32 genes.

- L-Glutamyl-tRNA(Glu) + H+ + Nicotinamide adenine dinucleotide phosphate - reduced -> L-Glutamate 1-semialdehyde + Nicotinamide adenine dinucleotide phosphate + tRNA (Glu) in the cytoplasm. glutamyl-tRNA reductase (EC 1.2.1.70), encoded by PP_0732. PMID 12073043.
- L-Glutamate 1-semialdehyde -> 5-Amino-4-oxopentanoate in the cytoplasm. glutamate-1-semialdehyde aminotransferase (EC 5.4.3.8), encoded by PP_4784. PMID 7565600.
- 2 5-Amino-4-oxopentanoate -> 2 H2O + H+ + Porphobilinogen in the cytoplasm. porphobilinogen synthase (EC 4.2.1.24), encoded by (PP_3322) or (PP_2913). PMID 10529243.
- H2O + 4 Porphobilinogen -> Hydroxymethylbilane + 4 Ammonium in the cytoplasm. hydroxymethylbilane synthase (EC 4.3.1.8), encoded by PP_0186. PMID 10348861.
- Hydroxymethylbilane -> H2O + Uroporphyrinogen III in the cytoplasm. uroporphyrinogen-III synthase (EC 4.2.1.75), encoded by PP_0187. PMID 12534463.
- 2 S-Adenosyl-L-methionine + Uroporphyrinogen III -> 2 S-Adenosyl-L-homocysteine + dihydrosirohydrochlorin + H+ in the cytoplasm. uroporphyrinogen methyltransferase (EC 2.1.1.107), encoded by (PP_3999) or (PP_2090). PMID 2546914.
- S-Adenosyl-L-methionine + dihydrosirohydrochlorin -> S-Adenosyl-L-homocysteine + H+ + Precorrin 3 A in the cytoplasm. precorrin-2 C20-methyltransferase (EC 2.1.1.130), encoded by PP_4827. PMID 8226690.
- H+ + 0.5 O2 + Precorrin 3 A -> Precorrin 3B in the cytoplasm. Precorrin 3A + Oxygen <=> Precorrin 3B, encoded by PP_4829. PMID 8226690.
- S-Adenosyl-L-methionine + Precorrin 3B -> S-Adenosyl-L-homocysteine + 3 H+ + Precorrin 4 in the cytoplasm. precorrin-3B C17-methyltransferase (EC 2.1.1.131), encoded by PP_4826. PMID 8226690.
- S-Adenosyl-L-methionine + Precorrin 4 -> S-Adenosyl-L-homocysteine + H+ + Precorrin 5 in the cytoplasm. precorrin-4 C11-methyltransferase (EC 2.1.1.133), encoded by PP_3410. PMID 8226690.
- S-Adenosyl-L-methionine + H2O + Precorrin 5 -> Acetate + S-Adenosyl-L-homocysteine + H+ + Precorrin 6A in the cytoplasm. Precorrin 5 <=> Precorrin 6X (EC 2.1.1.152), encoded by PP_3763. PMID 8226690.
- H+ + Nicotinamide adenine dinucleotide phosphate - reduced + Precorrin 6A -> Nicotinamide adenine dinucleotide phosphate + Precorrin 6B in the cytoplasm. precorrin-6A reductase (EC 1.3.1.54), encoded by PP_4832. PMID 8226690.
- 2 S-Adenosyl-L-methionine + Precorrin 6B -> 2 S-Adenosyl-L-homocysteine + CO2 + 2 H+ + Precorrin 8 in the cytoplasm. precorrin-6Y C5,15-methyltransferase (decarboxylating) (EC 2.1.1.132), encoded by PP_4830. PMID 8226690.
- H+ + Precorrin 8 -> Hydrogenobyrinate in the cytoplasm. precorrin-8X methylmutase (EC 5.4.1.2), encoded by PP_4828. PMID 8226690.
- 2 ATP + 2 L-Glutamine + H2O + Hydrogenobyrinate -> 2 ADP + 2 L-Glutamate + H+ + Hydrogenobyrinate a,c diamide + Diphosphate in the cytoplasm. Hydrogenobyrinate  <=> Hydrogenobyrinate a,c diamide, encoded by PP_1673. PMID 8226690.
- ATP + Co2+ + H2O + Hydrogenobyrinate a,c diamide -> ADP + Cob(II)yrinate a,c diamide + 2 H+ + Phosphate in the cytoplasm. cobaltochelatase (EC 6.6.1.2), encoded by PP_3507. PMID 8226690.
- 2 Cob(II)yrinate a,c diamide + Nicotinamide adenine dinucleotide - reduced -> 2 Cob(I)yrinate a,c diamide + H+ + Nicotinamide adenine dinucleotide in the cytoplasm. cob(II)yrinic acid a,c-diamide reductase, encoded by PP_1674. PMID 8226690.
- ATP + Cob(I)yrinate a,c diamide + H+ -> Adenosyl cobyrinate diamide + Inorganic triphosphate in the cytoplasm. cob(I)yrinic acid a,c-diamide adenosyltransferase (EC 2.5.1.17), encoded by PP_1672. PMID 8226690.
- Adenosyl cobyrinate diamide + 4 ATP + 4 L-Glutamine + 4 H2O -> adenosyl-cobyric acid + 4 ADP + 4 L-Glutamate + 4 H+ + 4 Phosphate in the cytoplasm. adenosylcobyric acid synthase (glutamine-hydrolysing) (EC 6.3.5.10), encoded by PP_1677. PMID 8226690.
- adenosyl-cobyric acid + 1-Aminopropan-2-ol + ATP -> Adenosyl cobinamide + ADP + H+ + Phosphate in the cytoplasm. adenosylcobinamide-phosphate synthase (EC 6.3.1.10), encoded by (PP_1676) and (PP_1675). PMID 8226690.
- Adenosyl cobinamide + ATP -> Adenosyl cobinamide phosphate + ADP + H+ in the cytoplasm. Adenosyl cobinamide kinase (EC 2.7.1.156), encoded by PP_1678. PMID 8226690.
- Adenosyl cobinamide phosphate + GTP + H+ -> Adenosine-GDP-cobinamide + Diphosphate in the cytoplasm. Adenosyl cobinamide phosphate guanyltransferase (EC 2.7.7.62), encoded by PP_1678. PMID 8226690.
- Adenosine-GDP-cobinamide + N1-(alpha-D-ribosyl)-5,6-dimethylbenzimidazole -> Adenosylcobalamin + GMP + H+ in the cytoplasm. Adenosylcobalamin 5'-phosphate synthase (EC 2.7.8.26), encoded by PP_1681.
- adenosyl-cobyric acid + D-1-Aminopropan-2-ol O-phosphate + ATP -> Adenosyl cobinamide phosphate + ADP + H+ + Phosphate in the cytoplasm. adenosylcobinamide-phosphate synthase (EC 6.3.1.10), encoded by (PP_1676) and (PP_1675). PMID 8226690.
- dihydrosirohydrochlorin + Nicotinamide adenine dinucleotide -> H+ + Nicotinamide adenine dinucleotide - reduced + sirohydrochlorin in the cytoplasm. sirohydrochlorin dehydrogenase (NAD) (EC 1.3.1.76), encoded by PP_3999. PMID 2546914.
- Fe2+ + sirohydrochlorin -> 3 H+ + Siroheme in the cytoplasm. sirohydrochlorin ferrochelatase (EC 4.99.1.4), encoded by PP_3999. PMID 2546914.
- 4 H+ + Uroporphyrinogen III -> 4 CO2 + Coproporphyrinogen III in the cytoplasm. uroporphyrinogen decarboxylase (uroporphyrinogen III) (EC 4.1.1.37), encoded by PP_5074. PMID 8159168, 12534463.
- Coproporphyrinogen III + 2 H+ + O2 -> 2 CO2 + 2 H2O + Protoporphyrinogen IX in the cytoplasm. coproporphyrinogen oxidase (O2 required) (EC 1.3.3.3), encoded by PP_0073. PMID 9767567, 12534463.
- 1.5 O2 + Protoporphyrinogen IX -> 3 H2O + Protoporphyrin in the cytoplasm. protoporphyrinogen oxidase (aerobic) (EC 1.3.3.4), no gene assigned.
- Fe2+ + Protoporphyrin -> 2 H+ + Protoheme in the cytoplasm. Ferrochelatase (EC 4.99.1.1), encoded by PP_0744. PMID 8226690.
- Farnesyl diphosphate + H2O + Protoheme -> Heme O + Diphosphate in the cytoplasm. Heme O synthase (EC 2.5.1.-), encoded by (PP_0816) or (PP_0110). PMID 8226690.
- 2 S-Adenosyl-L-methionine + Coproporphyrinogen III -> 2 CO2 + 2 5'-Deoxyadenosine + 2 L-Methionine + Protoporphyrinogen IX in the cytoplasm. Oxygen Independent coproporphyrinogen-III oxidase (EC 1.3.98.3, 1.3.99.22), encoded by PP_4264. PMID 9767567.
- N1-(5-Phospho-alpha-D-ribosyl)-5,6-dimethylbenzimidazole + H2O -> Phosphate + N1-(alpha-D-ribosyl)-5,6-dimethylbenzimidazole in the cytoplasm. alpha-ribazole 5-phosphate phosphatase (EC 3.1.3.73), encoded by PP_1680.
- 4 H+ + Uroporphyrinogen I -> 4 CO2 + Coproporphyrinogen I in the cytoplasm. uroporphyrinogen decarboxylase (uroporphyrinogen I) (EC 4.1.1.37), encoded by PP_5074. PMID 8159168, 12534463.

Genes: PP_1678, PP_1676, PP_1675, PP_1677, PP_1681, PP_3507, PP_0073, PP_4264, PP_1672, PP_1674, PP_0744, PP_4784, PP_0732, PP_0816, PP_0110, PP_0186, PP_3410, PP_4826, PP_4827, PP_4832, PP_4830, PP_4828, PP_3322, PP_2913, PP_4829, PP_3763, PP_1673, PP_1680, PP_3999, PP_2090, PP_0187, PP_5074

Subsystem: Porphyrin and Chlorophyll Metabolism